MSL3: pathway-derived functional interactions
Reactome functional interaction network. Organism: Homo sapiens.

- MSL3 acts on [catalysis] H4C1.
- MSL3 is acted on by [expression control] EBF1.
- MSL3 is functionally linked, without direction, to [same complex] KAT8, MSL1, MSL2.